A KEGG ortholog group

Pathways:
  NOD-like receptor signaling pathway (map04621)

Functional classification:
  KEGG Orthology (KO) > Brite Hierarchies > Protein families: signaling and cellular processes > G protein-coupled receptors
  G protein-coupled receptors > Metabotropic glutamate receptor family > Calcium-sensing

The ortholog described above: G protein-coupled receptor family C group 6 member A
KEGG ortholog K04622
Symbol: GPRC6A

Genes in model organisms:
  Homo sapiens (human): GPRC6A
  Mus musculus (house mouse): Gprc6a
  Rattus norvegicus (rat): Gprc6a
  Danio rerio (zebrafish): olfcb1, gprc6a

Cross-references:
  TC: 9.A.14.7.3

References:
  Wellendorph P and Brauner-Osborne H. Molecular cloning, expression, and sequence analysis of GPRC6A, a novel family C G-protein-coupled receptor. Gene 335:37-46 (2004) doi:10.1016/j.gene.2004.03.003
